Relations of Homo sapiens MIR122 in Comparative Toxicogenomics Database, through Pathway Commons
This database curates links between chemicals and genes. Its gene-to-gene pairs are inferred by rule, often only because both genes are linked to the same chemical, so the cited papers may not show a direct effect.

MIR122 controls expression of ADAM17 [PMID 23791922]; TNF [PMID 23791922].
MIR122 has its expression controlled by ATF2 [PMID 23791922]; FOS [PMID 23791922]; IL6 [PMID 17621267]; JUN [PMID 23791922].
MIR122 has its state changed by CYP1A1 [PMID 26489516, 32112222, 32198085]; CYP1A2 [PMID 12401345, 15155557, 17097115, 19135037, 21915887, 23850985 and 8 more]; CYP2D6 [PMID 21402134, 23791922]; CYP2E1 [PMID 15051535, 23791922]; CYP3A4 [PMID 21402134, 23791922]; CYP3A5 [PMID 21402134, 23791922]; MPO [PMID 1666626, 23791922].
MIR122 is affected by (+)-catechin [PMID 24165878]; (-)-citrinin [PMID 30428381]; (-)-epigallocatechin 3-gallate [PMID 24165878]; 3-hydroxybenzoic acid [PMID 24165878]; 3-hydroxyphenylacetic acid [PMID 24165878]; 5-aza-2'-deoxycytidine [PMID 17621267]; Arsenic [PMID 31359311]; Arsenic Trioxide [PMID 22072212, 36473683]; N-benzyloxycarbonyl-L-leucyl-L-leucyl-L-leucinal [PMID 31806706]; Resveratrol [PMID 24165878]; aflatoxin B1 [PMID 26609139]; arsenite(3-) [PMID 22728250]; benzo[a]pyrene [PMID 21569818, 22316170, 27901495]; bisphenol A [PMID 28483554, 28689058, 29027980]; butyric acid [PMID 36473683]; crocin-1 [PMID 36988377]; diclofenac [PMID 25527335]; gallic acid [PMID 24165878]; hydrogen peroxide [PMID 34655286]; hydroquinone [PMID 23791922]; methamidophos [PMID 30602960]; methapyrilene [PMID 28935588]; ochratoxin A [PMID 30428381]; paracetamol [PMID 19246379, 22045675, 22363424, 23143187, 23358195, 25092309 and 10 more]; phenobarbital [PMID 22815988, 27427493, 28495587].
MIR122 is affected by procyanidin B2 [PMID 24165878]; progesterone [PMID 22950660]; solanine [PMID 34655286]; tolvaptan [PMID 29029277]; vanillic acid [PMID 24165878].
MIR122 is in a complex with AGO2; ATF2; FOS; JUN.